Ortholog: essential MCU regulator, mitochondrial
KEGG ortholog K22830
Symbol: SMDT1, EMRE

[Functional classification]
  KEGG Orthology (KO) > Brite Hierarchies > Protein families: genetic information processing > Mitochondrial biogenesis
  Mitochondrial biogenesis > Mitochondrial protein import machinery > Inner mambrane > Mitochondrial calcium uniporter complex

[Genes in model organisms]
  Homo sapiens (human): SMDT1
  Mus musculus (house mouse): Smdt1
  Drosophila melanogaster (fruit fly): EMRE
  Caenorhabditis elegans (nematode): emre-1
  Rattus norvegicus (rat): 134483672, Smdt1
  Danio rerio (zebrafish): smdt1b, smdt1a

[Cross-references]
  TC: 8.A.45.1

[References]
  Sancak Y et al. EMRE is an essential component of the mitochondrial calcium uniporter complex. Science 342:1379-82 (2013) PMID:24231807
